EC 2.7.1.107: diacylglycerol kinase (ATP) (BRENDA) (part 4 of 8)
Reaction: ATP + 1,2-diacyl-sn-glycerol = ADP + 1,2-diacyl-sn-glycerol 3-phosphate

Jerga, A.; Lu, Y.J.; Schujman, G.E.; de Mendoza, D.; Rock, C.O. Identification of a soluble diacylglycerol kinase required for lipoteichoic acid production in Bacillus subtilis (2007), J. Biol. Chem., 282, 21738-21745.
Organisms: Bacillus subtilis
Protein: dgkA (P19638)
Natural substrates and products: the soluble diacylglycerol kinase DgkB is required for lipoteichoic acid production in Bacillus subtilis
Substrates and products: ATP + 1,2-diacyl-sn-glycerol -> ADP + 1,2-diacyl-sn-glycerol 3-phosphate (product: enzyme is more active toward long-chain diacylglycerol compared with short-chain diacylglycerol); ATP + 1,2-dioctanoyl-sn-glycerol -> ADP + 1,2-dioctanoyl-sn-glycerol 3-phosphate; ATP + 1,2-dioleoyl-sn-glycerol -> ADP + 1,2-dioleoyl-sn-glycerol 3-phosphate; no substrate: monoacylglycerol, ceramide, or undecaprenol
Specific activity: 4.8 µmol/min/mg (substrate 1,2-dioctanoyl-sn-glycerol, pH 7.0, 25°C); 89 µmol/min/mg (substrate 1,2-dioleoyl-sn-glycerol, pH 7.0, 25°C)
Localisation: soluble
Variants: functional complementation of Escherichia coli dgkA mutant. Conditional inactivation of gene expression leads to the accumulation of diacylglycerol and the cessation of lipoteichoic acid formation in Bacillus subtilis
Subunits: x * 34000, calculated and SDS-PAGE
Molecular weight: 34000 Da (x * 34000, calculated and SDS-PAGE)
Cloning: expression as His-tagged protein, Escherichia coli; expression in Escherichia coli
Purification: recombinant protein
Names used: DgkB; YerQ

Miele, C.; Paturzo, F.; Teperino, R.; Sakane, F.; Fiory, F.; Oriente, F.; Ungaro, P.; Valentino, R.; Beguinot, F.; Formisano, P. Glucose regulates diacylglycerol intracellular levels and protein kinase C activity by modulating diacylglycerol kinase subcellular localization (2007), J. Biol. Chem., 282, 3185-3143.
Organisms: Homo sapiens
Source tissue: skeletal muscle (short term exposure of skeletal muscle cells to glucose causes a rapid induction of DGK, followed by a reduction of protein kinase C-alpha activity and transactivation of the insulin receptor signaling)

Liu, C.H.; Machado, F.S.; Guo, R.; Nichols, K.E.; Burks, A.W.; Aliberti, J.C.; Zhong, X.P. Diacylglycerol kinase zeta regulates microbial recognition and host resistance to Toxoplasma gondii (2007), J. Exp. Med., 204, 781-792.
Organisms: Mus musculus
Protein: Dgkz (Q80UP3) (Dgkz (Q80UP3): diacylglycerol kinase zeta)
Natural substrates and products: diacylglycerol kinase zeta regulates microbial recognition and host resistance to Toxoplasma gondii
Source tissue: dendritic cell; macrophage
Variants: deficiency for diacylglycerol kinase zeta results in impaired interleukin 12 and tumor necrosis factor alpha production following toll-like receptor stimulation in vitro and in vivo, increased resistance to endotoxin shock, and enhanced susceptibility to Toxoplasma gondii infection. Deficiency results in increased activation of the phosphatidylinositol 3-kinase-Akt pathway. Inhibition of phosphatidylinositol 3-kinase activity or treatment with phosphatidic acid can restore lipopolysaccharide-induced interleukin 12 production by diacylglycerol kinase zeta-deficient mice
Application: medicine (deficiency for diacylglycerol kinase zeta results in impaired interleukin 12 and tumor necrosis factor alpha production following toll-like receptor stimulation in vitro and in vivo, increased resistance to endotoxin shock, and enhanced susceptibility to Toxoplasma gondii infection)
Names used: DGKzeta

Rincon, E.; Santos, T.; Avila-Flores, A.; Albar, J.P.; Lalioti, V.; Lei, C.; Hong, W.; Merida, I. Proteomics identification of sorting nexin 27 as a diacylglycerol kinase zeta-associated protein (2007), Mol. Cell. Proteomics, 6, 1073-1087.
Organisms: Homo sapiens
Protein: DGKZ (Q13574)
Natural substrates and products: diacylglycerol kinase zeta plays a role in modulation of membrane trafficking. DGKzeta depletion in JURKAT cells accelerates transferrin receptor exit from the endocytic recycling compartment; diacylglycerol kinase zeta is involved in control of vesicle trafficking
Source tissue: HEK-293 cell; JURKAT cell (DGKzeta depletion in JURKAT cells accelerates transferrin receptor exit from the endocytic recycling compartment); T-lymphocyte
Variants: RNA interference-mediated knockdown of diacylglycerol kinase zeta leads to accelerated transferrin receptor exit from the lymphocyte endocytic recycling compartment back to the plasma membrane
Subunits: association of diacylglycerol kinase zeta with sorting nexin 27 via postsynaptic density protein-domain. The sorting nexin 27 postsynaptic density protein-domain contributes to its vesicle localization, interaction with diacylglycerol kinase zeta may regulate localization
Names used: diacylglycerol kinase zeta

Owens, R.M.; Hsu, F.F.; VanderVen, B.C.; Purdy, G.E.; Hesteande, E.; Giannakas, P.; Sacchettini, J.C.; McKinney, J.D.; Hill, P.J.; Belisle, J.T.; Butcher, B.A.; Pethe, K.; Russell, D.G. M. tuberculosis Rv2252 encodes a diacylglycerol kinase involved in the biosynthesis of phosphatidylinositol mannosides (PIMs) (2006), Mol. Microbiol., 60, 1152-1163.
Organisms: Mycobacterium tuberculosis
Natural substrates and products: Rv2252 encodes a diacylglycerol kinase involved in the biosynthesis of phosphatidylinositol mannosides
Cloning: expression in Escherichia coli
Names used: Rv2252

Zha, Y.; Marks, R.; Ho, A.W.; Peterson, A.C.; Janardhan, S.; Brown, I.; Praveen, K.; Stang, S.; Stone, J.C.; Gajewski, T.F. T cell anergy is reversed by active Ras and is regulated by diacylglycerol kinase-alpha (2006), Nat. Immunol., 7, 1166-1173.
Organisms: Mus musculus
Natural substrates and products: T cell anergy is reversed by active Ras and is regulated by diacylglycerol kinase-alpha
Names used: diacylglycerol kinase-alpha

Biron, D.; Shibuya, M.; Gabel, C.; Wasserman, S.M.; Clark, D.A.; Brown, A.; Senqupta, P.; Samuel, A.D. A diacylglycerol kinase modulates long-term thermotactic behavioral plasticity in Caenorhabditis elegans (2006), Nat. Neurosci., 9, 1499-1505.
Organisms: Caenorhabditis elegans
Natural substrates and products: DGK-3 affects the resetting of the thermal memory by altering plasticity in the temperature range of AFD synaptic output, without detectably affecting plasticity in the temperature range of AFD temperature sensitivity
Names used: DGK-3; DGK-3 diacylglycerol kinase

Takeishi, Y.; Goto, K.; Endoh, M. Role of siacylglycerol kinase in cellular regulatory processes: a new regulator for cardiomyocyte hypertrophy (2007), Pharmacol. Ther., 115, 352-359.
Organisms: Rattus norvegicus
Natural substrates and products: DGKzeta blocks cardiac hypertrophic programs in response to endothelin-1 in neonatal rat cardiomyocytes. DGKzeta blocks cardiac hypertrophy induced by G protein-coupled receptor agonists and pressure overload in vivo. DGKzeta attenuates ventricular remodeling and improves survival after myocardial infarction
Source tissue: cardiac myocyte
Application: medicine (DGKzeta may be a therapeutic target to prevent cardiac hypertrophy and progression to heart failure)
Names used: DGKzeta

Crotty, T.; Cai, J.; Sakane, F.; Taketomi, A.; Prescott, S.M.; Topham, M.K. Diacylglycerol kinase delta regulates protein kinase C and epidermal growth factor receptor signaling (2006), Proc. Natl. Acad. Sci. USA, 103, 15485-15490.
Organisms: Mus musculus
Natural substrates and products: diacylglycerol kinase delta regulates protein kinase C and epidermal growth factor receptor signaling
Names used: DGKdelta

Chen, J.; Zhang, W.; Song, F.; Zheng, Z. Phospholipase C/diacylglycerol kinase-mediated signalling is required for benzothiadiazole-induced oxidative burst and hypersensitive cell death in rice suspension-cultured cells (2007), Protoplasma, 230, 13-21.
Organisms: Oryza sativa
Protein: DGK1 (Q307R0)
Natural substrates and products: phospholipase C/diacylglycerol kinase-mediated signalling is required for benzothiadiazole-induced oxidative burst and hypersensitive cell death in rice suspension-cultured cells
Activators (+): benzothiadiazole (activation of the expression of diacylglycerol kinase OsDAGK1); phosphatidic acid (production of oxidative burst and hypersensitive cell death. Activation of the epxression of diacylglycerol kinase and transcritional factor gene OsBIERF3. Neomycin partially inhibits the poduction of oxidatve burst, hypersensitive cell death, and expression of both genes)
Source tissue: cell suspension culture (treated with benzothiadiazole and infected by Xanthomonas oryza pv. oryza. Treatment activates expression of a diacylglycerol kinase gene, OsDAGK1, and a phosphoinositide-specific phospholipase C gene, OsPI-PLC1, and a defence-related EREBP transcriptional factor gene, OsBIERF3)
Names used: OsDAGK1

Leach, N.T.; Sun, Y.; Michaud, S.; Zheng, Y.; Ligon, K.L.; Ligon, A.H.; Sander, T.; Korf, B.R.; Lu, W.; Harris, D.J.; Gusella, J.F.; Maas, R.L.; Quade, B.J.; Cole, A.J.; Kelz, M.B.; Morton, C.C. Disruption of diacylglycerol kinase delta (DGKD) associated with seizures in humans and mice (2007), Am. J. Hum. Genet., 80, 792-799.
Organisms: Homo sapiens, Mus musculus
Protein: DGKD (Q16760) (isoform diacylglycerol kinase delta. Female patient with a de novo balanced translocation, 46,X,t(X,2)(p11.2,q37)dn, who exhibits seizures, capillary abnormality, developmental delay, infantile hypotonia, and obesity) [Homo sapiens]
Variants: diacylglycerol kinase delta knock-down mice reveal abnormal epiletic discharges and electrographic seizures in three out of six homozygotes [Mus musculus]; in a female patient with a de novo balanced translocation, 46,X,t(X,2)(p11.2,q37)dn, who exhibits seizures, capillary abnormality, developmental delay, infantile hypotonia, and obesity, diacylglycerol kinase delta is disrupted at 2q37. Diacylglycerol kinase delta is involved in the etiology of seizures [Homo sapiens]
Application: medicine (diacylglycerol kinase delta knock-down mice reveal abnormal epiletic discharges and electrographic seizures in three out of six homozygotes) [Mus musculus]; medicine (in a female patient with a de novo balanced translocation, 46,X,t(X,2)(p11.2,q37)dn, who exhibits seizures, capillary abnormality, developmental delay, infantile hypotonia, and obesity, diacylglycerol kinase delta is disrupted at 2q37.Diacylglycerol kinase delta is involved in the etiology of seizures) [Homo sapiens]

Niizeki, T.; Takeishi, Y.; Arimoto, T.; Takahashi, H.; Shishido, T.; Koyama, Y.; Goto, K.; Walsh, R.A.; Kubota, I. Cardiac-specific overexpression of diacylglycerol kinase zeta attenuates left ventricular remodeling and improves survival after myocardial infarction (2007), Am. J. Physiol., 292, H1105-H1112.
Organisms: Mus musculus
Protein: Dgkz (Q80UP3)
Source tissue: heart
Variants: transgenic mice with cardiac-specific overexpression of diacylglycerol kinase zeta. Left ventricular chamber dilatation, reduction of left ventricular systolic function and increases in left ventricular weight and lung weight at 4 weeks after myocardial infarction are attenuated in transgenic mice compared with wild-type mice. In the noninfarct area, fibrosis fraction and upregulation of profibrotic genes, such as transforming growth factor-1, collagen type I, and collagen type III, are blocked in transgenic mice. Survival rate at 4 weeks after myocardial infarction is higher in transgenic mice than in wild-type
Application: medicine (transgenic mice with cardiac-specific overexpression of diacylglycerol kinase zeta. Left ventricular chamber dilatation, reduction of left ventricular systolic function and increases in left ventricular weight and lung weight at 4 weeks after myocardial infarction are attenuated in transgenic mice compared with wild-type mice. In the noninfarct area, fibrosis fraction and upregulation of profibrotic genes, such as transforming growth factor-1, collagen type I, and collagen type III, are blocked in transgenic mice. Survival rate at 4 weeks after myocardial infarction is higher in transgenic mice than in wild-type)

Filigheddu, N.; Cutrupi, S.; Porporato, P.E.; Riboni, F.; Baldanzi, G.; Chianale, F.; Fortina, E.; Piantanida, P.; De Bortoli, M.; Vacca, G.; Graziani, A.; Surico, N. Diacylglycerol kinase is required for HGF-induced invasiveness and anchorage-independent growth of MDA-MB-231 breast cancer cells (2007), Anticancer Res., 27, 1489-1492.
Organisms: Homo sapiens
Natural substrates and products: diacylglycerol kinases are required for anchorage-independent growth in MDA-MB-231 cells
Activators (+): hepatocyte growth factor (induces diaclyglycerol kinase activity, which is required for cell invasiveness)
Source tissue: MDA-MB-231 cell (breast cancer cell)
Application: medicine (diacylglycerol kinases are required for anchorage-independent growth in MDA-MB-231 cells. Activity is induced by hepatocyte growth factor)

Takahashi, N.; Nagamine, M.; Tanno, S.; Motomura, W.; Kohgo, Y.; Okumura, T. A diacylglycerol kinase inhibitor, R59022, stimulates glucose transport through a MKK3/6-p38 signaling pathway in skeletal muscle cells (2007), Biochem. Biophys. Res. Commun., 360, 244-250.
Organisms: Mus musculus
Inhibitors (-): R59022 (specifc inhibitor of diacylglycerol kinase. Treatment significantly increases glucose transport, p38 and MKK3/6 activation in myotubes. The R59022-induced glucose transport is blocked by SB203580, a specific p38 inhibitor. R59022 fails to stimulate both possible known mechanisms to enhance glucose transport, an IRS1-PI3K-Akt pathway, muscle contraction signaling or GLUT1 and GLUT4 expression)
Source tissue: C2C12 cell; myotube (expression of diacylglycerol kinase isoform alpha, delta, epsilon, zeta, or theta mRNA)

Song, J.; Li, J.; Mourot, J.M.; Evers, B.M.; Chung, D.H. Diacylglycerol kinase regulation of protein kinase D during oxidative stress-induced intestinal cell injury (2008), Biochem. Biophys. Res. Commun., 375, 200-204.
Organisms: Rattus norvegicus
Natural substrates and products: diacylglycerol kinase is involved in the regulation of oxidative stress-induced intestinal cell injury
Activators (+): H2O2 (endogenous nuclear diacylglycerol kinase zeta rapidly translocates to the cytoplasm following H2O2 treatment)
Inhibitors (-): H2O2 (endogenous nuclear diacylglycerol kinase zeta rapidly translocates to the cytoplasm following H2O2 treatment); R59022 (inhibition of diacylglycerol kinase decreases H2O2-induced RIE-1 cell apoptosis)
Source tissue: IEC-6 cell; RIE-1 cell
Variants: diacylglycerol kinase zeta siRNA tranfection decreases H2O2-induced apoptosis. Overexpression of kinase-dead diacylglycerol kinase zeta significantly increases protein kinase D phosphorylation

Kawasaki, T.; Kobayashi, T.; Ueyama, T.; Shirai, Y.; Saito, N. Regulation of clathrin-dependent endocytosis by diacylglycerol kinase delta: importance of kinase activity and binding to AP2alpha (2008), Biochem. J., 409, 471-479.
Organisms: Homo sapiens
Protein: diacylglycerol kinase delta2
Variants: F369A/F372A (significant decrease in diacylglycerol kinase activity. Mutant cells display reduced uptake of transferrin); F369A/F372A/F748A (significant decrease in diacylglycerol kinase activity. Mutant cells display reduced uptake of transferrin); F748A (diacylglycerol kinase activity similar to that of wild-type. Mutant cells display reduced uptake of transferrin); diacylglycerol kinase delta has alternative splicing variants, type 1 DGKdelta1 and type 2 DGKdelta2, with calculated molecular masses of 130 and 134 kDa, respectively. HeLa cells express both type 1 and 2 DGKdelta, and COS7 cells express only type 2 DGKdelta. In DGKdelta-knockdown cells uptake of transferrin is reduced. DGKdelta2 is partially co-localized with clathrin or adaptor protein AP2alpha in COS7 cells. Mutants lacking binding ability to AP2alpha as well as kinase-negative mutants cannot compensate for the uptake of transferrin inhibited by siRNA treatment. Overexpression of wild-type diacylglycerol kinase delta2 completely recovers the transferrin uptake
Subunits: diacylglycerol kinase delta2 interacts with the platform subdomain of adaptor protein AP2alpha through its DXF-type binding motif. Binding is involved in the transferrin internalization
Cloning: expression in COS-7 cell and HeLa cell

Yasuda, S.; Kai, M.; Imai, S.; Kanoh, H.; Sakane, F. Phorbol ester and hydrogen peroxide synergistically induce the interaction of diacylglycerol kinase gamma with the Src homology 2 and C1 domains of beta2-chimaerin (2008), Biochem. J., 409, 95-106.
Organisms: Homo sapiens
Inhibitors (-): H2O2 (induces the interaction of diacylglycerol kinase gamma with beta2-chimaerin. Simultaneous addition of H2O2 and phorbol myristate acetate synergistically enhances the interaction with concomitant translocation of beta2-chimaerin from cytoplasm to the plasma membrane); phorbol myristate acetate (induces the interaction of diacylglycerol kinase gamma with beta2-chimaerin. Simultaneous addition of H2O2 and phorbol myristate acetate synergistically enhances the interaction with concomitant translocation of beta2-chimaerin from cytoplasm to the plasma membrane)
Subunits: the N-terminal half of the catalytic region of diacylglycerol kinase gamma interacts with the Src homology 2 and C1 domains of beta-chimaerin. The Src homology 2 domain contributes to the interaction independently of phosphotyrosine
Cloning: expression in COS-7 cell

Jittikoon, J.; East, J.M.; Lee, A.G. A fluorescence method to define transmembrane alpha-helices in membrane proteins: studies with bacterial diacylglycerol kinase (2007), Biochemistry, 46, 10950-10959.
Organisms: Escherichia coli
Substrates and products: ATP + 1,2-dihexanoylglycerol -> ADP + 1,2-dihexanoylglycerol 3-phosphate
KM: Km-value in mol% for wild-type 9.2, mutant C46A/C113A 4.9, mutant C46A/C113A/E28C 5.7, mutant C46A/C113A/A29C 7.4, mutant C46A/C113AA30C 27.2, mutant C46A/C113A/F31C 17.2, mutant C46A/C113A/R32C 12.9, mutant C46A/C113A/Q33C 12.1, mutant C46A/C113A/E34C 13.7; 0.13 mM for ATP (mutant C46A/C113A, pH 6.9, 25°C); 0.34 mM for ATP (wild-type, pH 6.9, 25°C); 0.4 mM for ATP (mutant C46A/C113A/Q33C, pH 6.9, 25°C); 0.6 mM for ATP (mutant C46A/C113A/E34C, pH 6.9, 25°C); 1 mM for ATP (mutant C46A/C113A/A29C, pH 6.9, 25°C); 1.3 mM for ATP (mutant C46A/C113A/E28C, pH 6.9, 25°C); 2.1 mM for ATP (mutant C46A/C113A/F31C, pH 6.9, 25°C); 3.3 mM for ATP (mutant C46A/C113AA30C, pH 6.9, 25°C); 4.8 mM for ATP (mutant C46A/C113A/R32C, pH 6.9, 25°C)
Localisation: membrane (the region of transmembrane helix 1 spanning the hydrophobic core of the bilayer runs from Glu28 on the cytoplasmic side to Asp49 or Val50 on the periplasmic side. This locates the charged/polar cluster 32RQE34 within the hydrophobic core of the bilayer. Hydrophobic matching between the protein and the surrounding lipid bilayer is highly efficient)
Variants: C46A/C113A (mutant lacking all Cys residues. Activity is slightly higher than wild-type); C46A/C113A/A29C (introduction of Cys residue at transmembrane helix 1 into mutant lacking the native Cys residues. Low activity mutant, 64% trimer formation compared to wild-type); C46A/C113A/A30C (introduction of Cys residue at transmembrane helix 1 into mutant lacking the native Cys residues. Low activity mutant, 79% trimer formation compared to wild-type); C46A/C113A/E28C (introduction of Cys residue at transmembrane helix 1 into mutant lacking the native Cys residues. Low activity mutant, 93% trimer formation compared to wild-type); C46A/C113A/Q33C (introduction of Cys residue at transmembrane helix 1 into mutant lacking the native Cys residues. Low activity mutant, 77% trimer formation compared to wild-type); C46A/C113A/R32C (introduction of Cys residue at transmembrane helix 1 into mutant lacking the native Cys residues. Low activity mutant, 63% trimer formation compared to wild-type); C46A/C113AE34C (introduction of Cys residue at transmembrane helix 1 into mutant lacking the native Cys residues. Low activity mutant, 100% trimer formation compared to wild-type); C46A/C113AF31C (introduction of Cys residue at transmembrane helix 1 into mutant lacking the native Cys residues. Low activity mutant, 72% trimer formation compared to wild-type)

Epand, R.M.; Shulga, Y.V.; Timmons, H.C.; Perri, A.L.; Belani, J.D.; Perinpanathan, K.; Johnson-McIntire, L.B.; Bajjalieh, S.; Dicu, A.O.; Elias, C.; Rychnovsky, S.D.; Topham, M.K. Substrate chirality and specificity of diacylglycerol kinases and the multisubstrate lipid kinase (2007), Biochemistry, 46, 14225-14231.
Organisms: Homo sapiens
Substrates and products: ATP + 1,2-dioleoyl-sn-glycerol -> ADP + 1,2-dioleoyl-sn-glycerol 3-phosphate; ATP + 1-stearoyl-2-arachidonoyl-sn-glycerol -> ADP + 1-stearoyl-2-arachidonoyl-sn-glycerol 3-phosphate (preferred substrate of isoform diacylglycerol kinase epsilon); ATP + 2,3-dioleoyl-sn-glycerol -> ADP + 2,3-diacyl-sn-glycerol 1-phosphate (product: isoform diacylglycerol kinase alpha 8.5%, zeta, 12%, epsilon 6% of the activity with 1,2-dioleoyl-sn-glycerol, respectively)
Metals and ions: Ca2+ (isoform diacylglycerol kinase alpha requires Ca2+)
Inhibitors (-): 2,3-dioleoylglycerol (uncompetitive inhibition of isoforms diacylglycerol kinase alpha and zeta, no inhibition of isoform epsilon. Binds to a site on the alpha and zeta isoforms that is exposed as a consequence of the substrate binding to the active site, the chiral specificity of the isoforms thus mimicks the substrate specificity)
Ki: Ki value in mol% for inhibitor 2,3-dioleoylglycerol is 1.7 for isoform alpha, 1.07 for isoform zeta, pH 7.2, 30°C
KM: Km value in mol% for substrate 1,2-dioleoylglycerol is 0.8 for isoform alpha, 0.52 for isoform zeta, pH 7.2, 30°C
Cloning: expression in SF21 cells

Glukhov, E.; Shulga, Y.V.; Epand, R.F.; Dicu, A.O.; Topham, M.K.; Deber, C.M.; Epand, R.M. Membrane interactions of the hydrophobic segment of diacylglycerol kinase epsilon (2007), Biochim. Biophys. Acta, 1768, 2549-2558.
Organisms: Homo sapiens
Protein: DGKE (P52429) (diacylglycerol kinase epsilon)
Variants: expression of a peptide corresponding to a putative transmembrane segment which comprises approximately residues 20-40 and is found in all forms of mammalian diacylglycerol kinase epsilon. Peptide KKKKLILWTLCSVLLPVFITFWKKKKK-NH2 has increased helical content and significant blue shifts in the presence of anionic but not zwitterionic bilayer membranes. Peptide dimerizes and preferentially interacts with cholesterol in lipid films comprised of homogeneous mixtures of cholesterol and phosphatidylcholine, yet the presence of cholesterol in hydrated vesicle bilayers decreases its helical content

Bilim, O.; Takeishi, Y.; Kitahara, T.; Arimoto, T.; Niizeki, T.; Sasaki, T.; Goto, K.; Kubota, I. Diacylglycerol kinase zeta inhibits myocardial atrophy and restores cardiac dysfunction in streptozotocin-induced diabetes mellitus (2008), Cardiovasc. Diabetol., 7, 2.
Organisms: Mus musculus
Protein: Dgkz (Q80UP3)
Source tissue: heart
Application: medicine (comparison of transgenic mice with cardiac-specific overexpression of diacylglycerol kinase zeta and wild-type mice in streptozotocin-induced diabetic and non-diabetic conditions. After 8 weeks, decreases in heart weight and heart weight/body weight ratio in diabetic wild-type mice are inhibited in transgenic mice. Decreases in left ventricular end-diastolic diameter and fractional shortening observed in wild-type mice are attenuated in transgenic mice. Thinning of the interventricular septum and the posterior wall in diabetic wild-type hearts are blocked in transgenic mice. Reduction of transverse diameter of cardiomyocytes isolated from the left ventricle in diabetic wild-type mice is attenuated in transgenic mice. Cardiac fibrosis was much less in diabetic transgenic than in diabetic wild-type mice)

Chibalin, A.V.; Leng, Y.; Vieira, E.; Krook, A.; Bjoernholm, M.; Long, Y.C.; Kotova, O.; Zhong, Z.; Sakane, F.; Steiler, T.; Nylen, C.; Wang, J.; Laakso, M.; Topham, M.K.; Gilbert, M.; Wallberg-Henriksson, H.; Zierath, J.R. Downregulation of diacylglycerol kinase delta contributes to hyperglycemia-induced insulin resistance (2008), Cell, 132, 375-386.
Organisms: Homo sapiens, Mus musculus, Rattus norvegicus
Protein: DGKD (Q16760) [Homo sapiens]
Inhibitors (-): R59022 (decrease in total diacylglycerol kinase activity and increases in diacylglycerol levels upon incubation of skeletal muscle, with parallel increase in protein kinase C activity and isoform-specific phosphorylation of protein kinase Cdelta. Diacylglycerol kinase inhibition also reduces insulin-stimulated glucose transport) [Rattus norvegicus]; R59949 (decrease in total diacylglycerol kinase activity and increases in diacylglycerol levels upon incubation of skeletal muscle, with parallel increase in protein kinase C activity and isoform-specific phosphorylation of protein kinase Cdelta. Diacylglycerol kinase inhibition also reduces insulin-stimulated glucose transport) [Rattus norvegicus]
Localisation: membrane (mainly associated with internal membranes) [Rattus norvegicus]
Source tissue: skeletal muscle (epitrochlearis muscle) [Mus musculus, Rattus norvegicus]; skeletal muscle (patients with type 2 diabetes mellitus display reduced diacylglycerol kinase delta expression and activity in skeletal muscle) [Homo sapiens]
Variants: generation of heterozygous diacylglycerol kinase delta whole-body knockout mice. Diacylglycerol kinase delta haploinsufficiency increases diacylglycerol content, reduces peripheral insulin sensitivity, insulin signaling, and glucose transport, and leads to age-dependent obesity. Metabolic flexibility is impaired [Mus musculus]
Application: medicine (diacylglycerol kinase delta haploinsufficiency increases diacylglycerol content, reduces peripheral insulin sensitivity, insulin signaling, and glucose transport, and leads to age-dependent obesity. Metabolic flexibility is impaired) [Mus musculus]; medicine (patients with type 2 diabetes mellitus display reduced diacylglycerol kinase delta expression and activity in skeletal muscle) [Homo sapiens]

Abramovici, H.; Gee, S.H. Morphological changes and spatial regulation of diacylglycerol kinase-zeta, syntrophins, and Rac1 during myoblast fusion (2007), Cell Motil. Cytoskeleton, 64, 549-567.
Organisms: Mus musculus
Protein: Dgkz (Q80UP3)
Natural substrates and products: diacylglycerol kinase zeta and syntrophins play a role at multiple stages of the cell fusion process. Potential link between changes in the lipid content of the membranebilayer and reorganization of the actin cytoskeleton during myoblast fusion
Source tissue: C2C12 cell (diacylglycerol kinase zeta and syntrophins, scaffold proteins of the dystrophin glycoprotein complex that bind directly to diacylglycerol kinase zeta, are spatially regulated during fusion of cultured cells. Both proteins accumulate with the GTPase Rac1 at sites where fine filopodia mediate the initial contact between myoblasts. Diacylglycerol kinase zeta codistributes with the Ca2+-dependent cell adhesion molecule N-cadherin at nascent cell contacts)

Harada, M.; Takeishi, Y.; Arimoto, T.; Niizeki, T.; Kitahara, T.; Goto, K.; Walsh, R.A.; Kubota, I. Diacylglycerol kinase zeta attenuates pressure overload-induced cardiac hypertrophy (2007), Circ. J., 71, 276-282.
Organisms: Mus musculus
Variants: creation of thoracic transverse aortic constriction in transgenic mice with cardiac-specific overexpression of diacylglycerol kinase zeta and wild-type mice. Increases in heart weight at 4 weeks after thoracic transverse aortic constriction are attenuated in diacylglycerol kinase zeta transgenic mice compared with wild-type mice. Increases in interventricular septal thickness, dilatation of the left ventricular cavity, and decreases in left ventricular systolic function in wild-type mice are observed at 4 weeks after surgery and are attenuated in diacylglycerol kinase zetatransgenic mice. Contrary to wild-type, cardiac fibrosis and gene induction of type I and type III collagens, but not transforming growth factor are blocked in diacylglycerol kinase zeta transgenic mice
Application: medicine (creation of thoracic transverse aortic constriction in transgenic mice with cardiac-specific overexpression of diacylglycerol kinase zeta and wild-type mice. Increases in heart weight at 4 weeks after thoracic transverse aortic constriction are attenuated in diacylglycerol kinase zeta transgenic mice compared with wild-type mice. Increases in interventricular septal thickness, dilatation of the left ventricular cavity, and decreases in left ventricular systolic function in wild-type mice are observed at 4 weeks after surgery and are attenuated in diacylglycerol kinase zetatransgenic mice. Contrary to wild-type, cardiac fibrosis and gene induction of type I and type III collagens, but not transforming growth factor are blocked in diacylglycerol kinase zeta transgenic mice)

Niizeki, T.; Takeishi, Y.; Kitahara, T.; Arimoto, T.; Koyama, Y.; Goto, K.; Mende, U.; Kubota, I. Diacylglycerol kinase zeta rescues G alpha q-induced heart failure in transgenic mice (2008), Circ. J., 72, 309-317.
Organisms: Mus musculus
Protein: Dgkz (Q80UP3)
Variants: generation of double transgenic mice with cardiac-specific overexpression of both diacylglycerol kinase zeta and G-protein subunit alphaq. Diacylglycerol kinase zeta prevents cardiac dysfunction, determined by dilatation of left ventricular dimensions, reduction of left ventricular fractional shortening, and marked increases in left ventricular end-diastolic pressure in G-protein subunit alphaq transgenic mice. Translocation of protein kinase C isoforms, phosphorylation activity of c-jun N-terminal kinase and p38 mitogen-activated protein kinase in G-protein subunit alphaq transgenic mice are attenuated by diacylglycerol kinase zeta?. Diacylglycerol kinase zeta improves the survival rate of G-protein subunit alphaq transgenic mice
Application: medicine (diacylglycerol kinase zeta blocks cardiac dysfunction and progression to lethal heart failure by activated G-protein subunit alphaq protein without detectable adverse effects in the in-vivo heart)

Kobayashi, N.; Hozumi, Y.; Ito, T.; Hosoya, T.; Kondo, H.; Goto, K. Differential subcellular targeting and activity-dependent subcellular localization of diacylglycerol kinase isozymes in transfected cells (2007), Eur. J. Cell Biol., 86, 433-444.
Organisms: Rattus norvegicus
Protein: Dgkz (O08560), Dgkb (P49621), Dgka (P51556) (isoforms gamma, epsilon; Dgkz (O08560): isoform zeta; Dgkb (P49621): isoform beta; Dgka (P51556): isoform alpha)
Localisation: cytoplasm; cytoplasm (co-localizes with actin filaments); Golgi apparatus (diacylglacerol kinase isoform gamma); diacylglacerol kinase isoform epsilon is distributed around the perinuclear region; nucleus
Source tissue: brain
Variants: G279D (inactive mutant of diacylglycerol kinase epsilon due to replacement of ATP-binding domain GxGxxG with GxDxxG. Similar subcellular localization as wild type); G356D (inactive mutant of diacylglycerol kinase zeta due to replacement of ATP-binding domain GxGxxG with GxDxxG. Similar subcellular localization as wild type); G428D (inactive mutant of diacylglycerol kinase alpha due to replacement of ATP-binding domain GxGxxG with GxDxxG. Similar subcellular localization as wild type); G491D (inactive mutant of diacylglycerol kinase gamma due to replacement of ATP-binding domain GxGxxG with GxDxxG. Similar subcellular localization as wild type); G495D (inactive mutant of diacylglycerol kinase beta due to replacement of ATP-binding domain GxGxxG with GxDxxG. In contrast to the filamentous image of the wild type, mutant is diffusely distributed throughout the cytoplasm)
Cloning: expression in COS-7 cell

Vaultier, M.N.; Cantrel, C.; Guerbette, F.; Boutte, Y.; Vergnolle, C.; Cicek, D.; Bolte, S.; Zachowski, A.; Ruelland, E. The hydrophobic segment of Arabidopsis thaliana cluster I diacylglycerol kinases is sufficient to target the proteins to cell membranes (2008), FEBS Lett., 582, 1743-1748.
Organisms: Arabidopsis thaliana
Localisation: endoplasmic reticulum (fusion constructs of Green Fluorescent Protein to truncated forms of diacylglycerol kinase 1 and diacylglycerol kinase 2 missing the catalytic and accessory domains)
Variants: expression of fusion constructs of Green Fluorescent Protein to truncated forms of diacylglycerol kinase 1 and diacylglycerol kinase 2 missing the catalytic and accessory domains. Fusion proteins are localized to the endoplasmic reticulum. Fusion constructs of N-terminal 50 amino acid residues of diacylglycerol kinase 1 and the 43 residues of diacylglycerol kinase 2 to the Yellow Fluorescent Protein alos localize to the endoplasmic reticulum
Cloning: expression in Arabidopsis thaliana protoplasts